Organism: Mus musculus
Source: CORUM
Purification: anti tag coimmunoprecipitation
Reference: PMID 9632781

Subunits (2):
- Sos1 (SOS Ras/Rac guanine nucleotide exchange factor 1): Son of sevenless homolog 1
- Ptpn11 (protein tyrosine phosphatase, non-receptor type 11): Tyrosine-protein phosphatase non-receptor type 11

Complex: Shp2-Sos complex, FGF stimulated
On the basis of further experiments the authors conclude that FGF stimulation leads to tyrosine phosphorylation of Shp2 and association with the Grb2-Sos complex.
Functions: fibroblast growth factor receptor signaling pathway
